WDR19 (Homo sapiens): relations recorded in Comparative Toxicogenomics Database
This database curates links between chemicals and genes. Its gene-to-gene pairs are inferred by rule, often only because both genes are linked to the same chemical, so the cited papers may not show a direct effect.

WDR19 has its expression controlled by INS [PMID 28628672].
WDR19 is affected by (-)-epigallocatechin 3-gallate [PMID 22079256]; 3-isobutyl-1-methyl-7H-xanthine [PMID 28628672]; Arsenic [PMID 25304211]; Arsenic Trioxide [PMID 20458559, 27829220]; Resveratrol [PMID 23557933]; Selenium [PMID 19244175]; Vitamin E [PMID 19244175]; aflatoxin B1 [PMID 30157460]; all-trans-retinoic acid [PMID 33167477]; aristolochic acid A [PMID 33212167]; benzo[a]pyrene [PMID 22316170]; bisphenol A [PMID 28628672, 29275510, 31715268]; chromium(6+) [PMID 30690063]; cyclosporin A [PMID 20106945]; dexamethasone [PMID 28628672]; dicrotophos [PMID 28302478]; doxorubicin [PMID 29803840]; ethyl methanesulfonate [PMID 23649840]; indometacin [PMID 28628672]; methyl methanesulfonate [PMID 23649840]; methylparaben [PMID 31745603]; paracetamol [PMID 21420995, 22230336]; potassium chromate [PMID 22079256, 22714537]; silicon dioxide [PMID 25351596]; sodium arsenite [PMID 28595984, 34032870].
WDR19 is affected by trichostatin A [PMID 28542535]; valproic acid [PMID 19101580, 21427059, 29154799].